Organism: Homo sapiens
Source: Almen2009, classes

Members (8):
SLC26A10P, SLC26A11, SLC26A2, SLC26A3, SLC26A4, SLC26A6, SLC26A7, SLC26A8

Category: APC;SLC;SLC26